cis-octadec-9-enoyl-[acyl-carrier protein] ((9Z)-n-C18:1) (cpd30416) in ModelSEED biochemistry

Formed in:
- 4 NADPH + O2 + Oxidizedferredoxin + Stearoyl-[acyl-carrier protein] <=> 2 H2O + 4 NADP + Reducedferredoxin + cis-octadec-9-enoyl-[acyl-carrier protein] ((9Z)-n-C18:1) (rxn34707)
- ATP + ACP + octadecenoate (18:1(9Z)) <=> PPi + AMP + H+ + cis-octadec-9-enoyl-[acyl-carrier protein] ((9Z)-n-C18:1) (rxn34740)
Consumed in:
- H2O + cis-octadec-9-enoyl-[acyl-carrier protein] ((9Z)-n-C18:1) <=> H+ + ACP + octadecenoate (18:1(9Z)) (rxn34725)
- 1-hexadecanoyl-sn-glycerol 3-phosphate + cis-octadec-9-enoyl-[acyl-carrier protein] ((9Z)-n-C18:1) <=> 1-Hexadecanoyl-2-(9Z-octadecenoyl)-sn-glycero-3-phosphate + ACP (rxn34847)
- 1-octadecanoyl-sn-glycerol 3-phosphate + cis-octadec-9-enoyl-[acyl-carrier protein] ((9Z)-n-C18:1) <=> ACP + 1-octadecanoyl,2-(9Z)-octadecenoyl-sn-glycerol 3-phosphate (rxn34849)
- 1-octadec-11-enoyl-sn-glycerol 3-phosphate + cis-octadec-9-enoyl-[acyl-carrier protein] ((9Z)-n-C18:1) <=> ACP + 1-(11Z)-octadecenoyl,2-(9Z)-octadecenoyl-sn-glycerol 3-phosphate (rxn34851)
- 1-octadec-9-enoyl-sn-glycerol 3-phosphate + cis-octadec-9-enoyl-[acyl-carrier protein] ((9Z)-n-C18:1) <=> ACP + 1,2-di-(9Z)-octadecenoyl-sn-glycerol 3-phosphate (rxn34855)
- Glycerol-3-phosphate + cis-octadec-9-enoyl-[acyl-carrier protein] ((9Z)-n-C18:1) <=> ACP + 1-octadec-9-enoyl-sn-glycerol 3-phosphate (rxn34962)